# Btla
Organism: Mus musculus
Protein name: B- and T-lymphocyte attenuator

Receptors in cell-cell communication lists:
1. Tnfrsf14 (Tumor necrosis factor receptor superfamily member 14): listed by Baccin 2020, Cain 2020, CellChatDB v2, CellTalkDB, ConnectomeDB2025, Ding 2016, LIANA mouse consensus, NicheNet v1, Skelly 2018, Yuzwa 2016; BTLA signalling; secreted signaling; membrane ligand; curators' verdict: correct; PMID 21941365, 22437870, 19915044, 16131544, 15568026
2. Cd79a (B-cell antigen receptor complex-associated protein alpha chain): listed by Baccin 2020, Cain 2020, LIANA mouse consensus, Skelly 2018; membrane ligand; curators' verdict: incorrect
3. Cd247 (T-cell surface glycoprotein CD3 zeta chain): listed by Cain 2020, LIANA mouse consensus, Skelly 2018
4. Vtcn1 (V-set domain containing T-cell activation inhibitor 1): listed by Baccin 2020, Cain 2020, Skelly 2018; membrane ligand; curators' verdict: not expressed; PMID 12796776